7Z-hexadec-7-enoyl-ACPs (cpd36357) in ModelSEED biochemistry

formula C27H48N2O8PRS, charge -2; SMILES *[NH2+][C@@H](COP(=O)([O-])OCC(C)(C)[C@@H](O)C(=O)NCCC(=O)NCCSC(=O)CCCCC/C=C\CCCCCCCC)C(*)=O

Synonyms: a (7Z)-hexadec-7-enoyl-[acp]

MetaCyc 7Z-hexadec-7-enoyl-ACPs

Consumed in:
- Malonyl-acyl-carrierprotein- + 7Z-hexadec-7-enoyl-ACPs <=> CO2 + H+ + ACP + 9Z-3-oxo-octadec-9-enoyl-ACPs (rxn41764)
- NAD + 7Z-hexadec-7-enoyl-ACPs <=> NADH + H+ + 2E-7Z-hexadeca-2-7-dienoyl-ACPs (rxn47633)